# Vasopressin V1b receptor

Organism: Homo sapiens
Source: CORUM
Cell line: CHO cells
Purification: bioluminescence resonance energy transfer; coimmunoprecipitation
Reference: PMID 17318384

The vasopressin V1b receptor, a G protein-coupled receptor, is coupled to phospholipase C/Ca2+ signaling pathways through G-q/11 (PMID: 17318384). Vasopressin V1b receptors, mainly expressed in the anterior pituitary gland, participate in the control of ACTH secretion (PMID: 19896898).

Subunits (1):
- AVPR1B (arginine vasopressin receptor 1B): Vasopressin V1b receptor; 2 copies

Synonyms: AVPR1B homodimer
Functions: G protein-coupled receptor signaling pathway; phospholipase C-activating G protein-coupled receptor signaling pathway; regulation of corticotropin secretion
Drugs: The neurohypophysial hormone vasopressin is essential for a wide range of physiological functions, including water reabsorption, cardiovascular homeostasis, hormone secretion, and social behavior. The actions of AVP are mediated by at least three distinct receptor subtypes: V1a, V1b, and V2 (PMID: 23073632). Lypressin is a natural vasopressin analogue (the porcine antidiuretic hormone) and differs from vasopressin by one amino acid, Lys instead of Arg at position 8 (PMID: 35328489).
